A pathway in Homo sapiens.

How the pathway is wired:
- MIR21 -| EGFR (PMID 20048743)
- MIR21 -| ERBB2 (PMID 19419954)
- MIR21 -| PTEN (PMID 20048743)
- MIR21 -| SPRY2 (PMID 21278789)
- PTEN -| PIP3
- PIP3 stimulates PDPK1
- PDPK1 stimulates AKT (AKT1, AKT2, AKT3)
- AKT (AKT1, AKT2, AKT3) -| FOXO (FOXO1, FOXO3, FOXO4)
- AKT (AKT1, AKT2, AKT3) -> [Cell survival]
- AKT (AKT1, AKT2, AKT3) -| CDKN1B
- AKT (AKT1, AKT2, AKT3) -| TSC1:TSC2 complex
- AKT (AKT1, AKT2, AKT3) stimulates MDM2
- FOXO (FOXO1, FOXO3, FOXO4) stimulates SPRY2
- FOXO (FOXO1, FOXO3, FOXO4) stimulates CDKN1B
- FOXO (FOXO1, FOXO3, FOXO4) stimulates CDKN1A
- SPRY2 -| CBL
- SPRY2 -| (ARAF, BRAF, RAF1)
- CBL -| RTK family (FGFR1, IGF1R, ERBB3, PDGFRA, PDGFRB, ERBB2, EGFR, FGFR2, MET)
- RTK family (FGFR1, IGF1R, ERBB3, PDGFRA, PDGFRB, ERBB2, EGFR, FGFR2, MET) stimulates IRS1
- RTK family (FGFR1, IGF1R, ERBB3, PDGFRA, PDGFRB, ERBB2, EGFR, FGFR2, MET) stimulates SRC
- RTK family (FGFR1, IGF1R, ERBB3, PDGFRA, PDGFRB, ERBB2, EGFR, FGFR2, MET) stimulates PI3K class 2 (PIK3C2B:PIK3C2A:PIK3C2G complex)
- RTK family (FGFR1, IGF1R, ERBB3, PDGFRA, PDGFRB, ERBB2, EGFR, FGFR2, MET) stimulates GRB2
- RTK family (FGFR1, IGF1R, ERBB3, PDGFRA, PDGFRB, ERBB2, EGFR, FGFR2, MET) stimulates (PLCG1, PLCG2 (LOC105369213))
- IRS1 stimulates PI3K class 1a (PIK3R1:PIK3R2:PIK3CA:PIK3CB:PIK3CD complex)
- PI3K class 1a (PIK3R1:PIK3R2:PIK3CA:PIK3CB:PIK3CD complex) stimulates PIP3
- SRC stimulates PI3K class 1a (PIK3R1:PIK3R2:PIK3CA:PIK3CB:PIK3CD complex)
- SRC -| PTEN
- PI3K class 2 (PIK3C2B:PIK3C2A:PIK3C2G complex) stimulates PI(3)P
- PI(3)P -> [Cell migration]
- GRB2 stimulates GAB1
- GRB2 stimulates (NRAS, KRAS, HRAS)
- GAB1 stimulates PI3K class 1a (PIK3R1:PIK3R2:PIK3CA:PIK3CB:PIK3CD complex)
- (NRAS, KRAS, HRAS) stimulates PIK3CG
- (NRAS, KRAS, HRAS) stimulates (ARAF, BRAF, RAF1)
- PIK3CG stimulates PIP3
- (ARAF, BRAF, RAF1) stimulates (MAP2K1, MAP2K2, MAP2K3, MAP2K4, MAP2K5, MAP2K6, MAP2K7)
- (MAP2K1, MAP2K2, MAP2K3, MAP2K4, MAP2K5, MAP2K6, MAP2K7) stimulates (MAPK1, MAPK3)
- (MAPK1, MAPK3) stimulates CCND1:CCND2:CDK6 complex
- (MAPK1, MAPK3) stimulates CCND1:CCND2:CDK4 complex
- (MAPK1, MAPK3) -> [Cell cycle progression]
- CCND1:CCND2:CDK6 complex -| RB1
- RB1 -| E2F1
- E2F1 -> [G1/S progression]
- CCND1:CCND2:CDK4 complex -| RB1
- (PLCG1, PLCG2 (LOC105369213)) stimulates (PRKCZ, PRKCQ, PRKCH, PRKCG, PRKCD, PRKCI, PRKCB, PRKCA)
- (PRKCZ, PRKCQ, PRKCH, PRKCG, PRKCD, PRKCI, PRKCB, PRKCA) stimulates (ARAF, BRAF, RAF1)
- (PRKCZ, PRKCQ, PRKCH, PRKCG, PRKCD, PRKCI, PRKCB, PRKCA) stimulates (MAP2K1, MAP2K2, MAP2K3, MAP2K4, MAP2K5, MAP2K6, MAP2K7)
- CDKN1B -| CCNE-CDK2 complex (CCNE1:CDK2 complex)
- CCNE-CDK2 complex (CCNE1:CDK2 complex) -| RB1
- CDKN1A -| CCND1:CCND2:CDK6 complex
- CDKN1A -| CCND1:CCND2:CDK4 complex
- MDM2 -| TP53
- TP53 stimulates CDKN1A
- TP53 stimulates MDM2
- TP53 -> [G2/M arrest]
- TP53 -> [Apoptosis]
- LPA stimulates PI3K class 2 (PIK3C2B:PIK3C2A:PIK3C2G complex)
- ERRFI1 -| ERBB3
- NF1 -| (NRAS, KRAS, HRAS)
- ARF (CDKN2A) -| MDM2
- MDM4 -| TP53
- (P16 (CDKN2A), CDKN2C, CDKN2B) -| CCND1:CCND2:CDK6 complex
- (P16 (CDKN2A), CDKN2C, CDKN2B) -| CCND1:CCND2:CDK4 complex
- EP300 stimulates TP53
- ATM stimulates TP53
- ATM stimulates BRCA1
- BRCC (BRCA1:BRCA2 complex) -> [DNA repair]
- BASC (BRCA1:MSH6 complex) -> [DNA repair]
- MIR21 -| AKT2 (PMID 20048743)
- MIR21 -| MSH6 (PMID 21078976)

Members (83): FGFR1, PIK3C2B, SPRY2, CCND1, MAP2K1, RB1, PTEN, IGF1R, AKT1, CCNE1, CDKN2A, PDPK1, MIR21, IRS1, FOXO1, ERRFI1, PIK3R1, TSC1, ERBB3, GRB2, PIK3C2A, PIK3C2G, PIK3R2, PIK3CA, PIK3CB, PIK3CD, AKT2, AKT3, SRC, GAB1, PIK3CG, FOXO3, FOXO4, PDGFRA, PDGFRB, ERBB2, EGFR, FGFR2, MET, CBL, NF1, NRAS, KRAS, HRAS, ARAF, BRAF, RAF1, PLCG1, PRKCZ, PRKCQ, PRKCH, PRKCG, PRKCD, PRKCI, PRKCB, PRKCA, LOC105369213, MAP2K2, MAP2K3, MAP2K4, MAP2K5, MAP2K6, MAP2K7, MAPK1, MAPK3, CDKN1B, CDK2, CDKN1A, TSC2, CDKN2C, CDKN2B, CCND2, CDK4, CDK6, E2F1, MDM2, MDM4, TP53, EP300, ATM, BRCA1, BRCA2, MSH6

Compounds: LPA, PI(3)P, PIP3

This is the pathway: Glioblastoma signaling
Organism: Homo sapiens. WikiPathways WP2261.
Classified as: phosphatidylinositol 3-kinase class I signaling pathway; glioblastoma; protein kinase C (PKC) signaling pathway; phosphatidylinositol 3-kinase class II signaling pathway; brain cancer; fibroblast growth factor signaling pathway; glioma pathway; epidermal growth factor/neuregulin signaling pathway; Arf family mediated signaling pathway; cancer; p53 signaling pathway; the extracellular signal-regulated Raf/Mek/Erk signaling pathway; glioblast

The most frequently altered genes in glioblastoma. This pathway originally accompanied the 2008 Nature publication on the comprehensive genomic characterization of human glioblastoma genes and core pathways by TCGA, The Cancer Genome Atlas (see Bibliography).  Assembled from literature and public pathway database resources, this representation can easily be kept up to date at WikiPathways.org.

Sources: cBio Cancer Genomics Portal

Proteins on this pathway have targeted assays available via the CPTAC Assay Portal

Linked pathways: Cell cycle progression; G1/S progression; Apoptosis; G2/M arrest; DNA repair; Cell survival; Cell migration
Diagram labels: RTK/RAS signaling; Legend; RTK; P13K class 1 / AKT signaling; Protein; P13K class 2 signaling; Protein family; Protein complex; Small molecule; RAS; AKT; FOXO; PLCG; RAF; P53 signaling; PKC; MEK; INK4; ERK; RB signaling
References:
- Liu X et al. (2011) MicroRNA-499-5p promotes cellular invasion and tumor metastasis in colorectal cancer by targeting FOXO4 and PDCD4. Carcinogenesis. PMID 21934092
- (2008) Comprehensive genomic characterization defines human glioblastoma genes and core pathways. Nature. PMID 18772890
- Valeri N et al. (2010) MicroRNA-21 induces resistance to 5-fluorouracil by down-regulating human DNA MutS homolog 2 (hMSH2). Proc Natl Acad Sci U S A. PMID 21078976
- Zhou X et al. (2010) Downregulation of miR-21 inhibits EGFR pathway and suppresses the growth of human glioblastoma cells independent of PTEN status. Lab Invest. PMID 20048743
- Huang TH et al. (2009) Up-regulation of miR-21 by HER2/neu signaling promotes cell invasion. J Biol Chem. PMID 19419954
- Kwak HJ et al. (2011) Downregulation of Spry2 by miR-21 triggers malignancy in human gliomas. Oncogene. PMID 21278789